7-dimethylamino-4-methylcoumarin
Mus musculus, Comparative Toxicogenomics Database, MeSH C092582

Interactions in context:
- 7-dimethylamino-4-methylcoumarin binds to and results in increased activity of NR1I2 protein (PMID 33049310)
- 7-dimethylamino-4-methylcoumarin binds to and results in increased activity of PPARG protein (PMID 33049310)
